Reaction: H2O + 4-Nitro-3-(octanoyloxy)benzoic acid <-> Octanoate + 3-Hydroxy-4-nitrobenzoic acid (SABIO-RK)
MetaNetX Reaction: MNXR172509

Crotalus viridis lutosus: phospholipase A2 (EC 3.1.1.4), C0HK05. Source: Biochemical and functional studies of ColTx-I, a new myotoxic phospholipase A2 isolated from Crotalus oreganus lutosus (Great Basin rattlesnake) snake venom (PMID 26996495).
  - H2O + 4-Nitro-3-(octanoyloxy)benzoic acid => 3-Hydroxy-4-nitrobenzoic acid + Octanoate; tissue venom; cofactor Ca2+; pH 8, 37 °C; Km(4-Nitro-3-(octanoyloxy)benzoic acid) 0.00809 M, specific enz. activity 2.645e-07 ± 1.083e-08 mol s^-1 g^-1, Vmax 2.662e-07 mol s^-1 g^-1, concentration(4-Nitro-3-(octanoyloxy)benzoic acid) 0 to 0.04 M